N-Acetyl-D-galactosamine 6-sulfate
KEGG compound C04255

Properties:
  Formula: C8H15NO9S
  Exact mass: 301.0468
  Mol weight: 301.27

Reactions:
  4-Deoxy-beta-D-gluc-4-enuronosyl-(1,3)-N-acetyl-D-galactosamine 6-sulfate + H2O <=> 5-Dehydro-4-deoxy-D-glucuronate + N-Acetyl-D-galactosamine 6-sulfate (R10867, EC 3.2.1.180)

Cross-references:
  CAS: 157296-99-6
  PubChem: 6920
  ChEBI: 28447 44395
  PDB-CCD: NG6[PDBj]
  J-GLOBAL: J2.747.879D
